LPS lipid A biosynthesis in Bartonella henselae (strain ATCC 49882 / DSM 28221 / CCUG 30454 / Houston 1) (Rochalimaea henselae)

Class: Bacterial outer membrane biogenesis

Member: Bifunctional protein GlmU, gene glmU (BH09930), UniProt Q6G321, EC 2.7.7.23, 2.3.1.157
  alpha-D-glucosamine 1-phosphate + acetyl-CoA = N-acetyl-alpha-D-glucosamine 1-phosphate + CoA + H(+) [RHEA:13725]
  N-acetyl-alpha-D-glucosamine 1-phosphate + UTP + H(+) = UDP-N-acetyl-alpha-D-glucosamine + diphosphate [RHEA:13509]
  Cofactors: Mg(2+)
  Location: Cytoplasm
  Evidence for the pathway: by sequence model
Member: UDP-3-O-acylglucosamine N-acyltransferase, gene lpxD (BH06290), UniProt Q8VQ23, EC 2.3.1.191
  a UDP-3-O-[(3R)-3-hydroxyacyl]-alpha-D-glucosamine + a (3R)-hydroxyacyl-[ACP] = a UDP-2-N,3-O-bis[(3R)-3-hydroxyacyl]-alpha-D-glucosamine + holo-[ACP] + H(+) [RHEA:53836]
  Evidence for the pathway: by sequence model
